Automatic matches of the figure's words to Homo sapiens gene names (unchecked): RAP2B, BCL2, INS

Caption: Inducing autophagy independent of the mTOR pathway.The cyclical mTOR-independent pathway consists of the cAMP-Epac-PLC-ɛ, phosphoinositol and Ca2+-calpain-GSα pathways and has multiple points where it can be modulated to induce autophagy in order to treat polyglutamine diseases. Intracellular cAMP levels are increased by adenylyl cyclase (AC), which activates Epac, which in turn activates the small G-protein Rap2B that activates phospholipase C (PLC)-ɛ. PLC-ɛ activation results in the production of IP3 from phosphatidylinositol 4,5-bisphosphate (PIP2) and IP3 binds to the endoplasmic reticulum (ER) IP3Rs releasing Ca2+ from ER Ca2+ stores. Intracytosolic Ca2+ levels are also increased by Ca2+ influx due to L-type Ca2+ channel agonist binding. Increase in intracytosolic Ca2+ activates the cysteine protease calpains which cleave and activate GSα. GSα activation results in an increase in AC activity elevating cAMP levels, therefore as part of a loop. Activation of this loop pathway inhibits autophagy. Drugs targeting targets at different stages within the loop can induce autophagy and are protective in various polyglutamine disease models such as: imidazoline-1-receptor (I1R) agonists (clonidine and rilmenidine) and the AC inhibitor 2′,5′-dideoxyadenosine (2′5′ddA) that act to decrease cAMP levels; agents that reduce inositol and IP3 levels (lithium, L-690,330, sodium valproate and carbamazepine); Ca2+ channel blockers (verapamil, loperamide, amiodarone, nimodipine, nitrendipine, niguldipine and pimozide); calpain inhibitors (calpastatin and calpeptin) and the GSα inhibitor NF449. JNK phosphorylation of Bcl-2 results in the dissociation of Bcl-2 from Beclin 1 causing an induction of autophagy. The thiol antioxidants N-acetyl cysteine (NAC) and glutathione inhibit JNK activation and thus inhibit the phosphorylation of Bcl-2 resulting in the inhibition of autophagy as shown in cell, fly and zebrafish models of HD.
Paper: Autophagy and polyglutamine diseases. Maria Jimenez-Sanchez, et al. Prog Neurobiol. 2012 May;97(2):67-82. PMC3712188, Fig. 3
Pathway figure: Autophagy and polyglutamine diseases.
